ErbB signaling pathway
Signed signalling graph, receptors to effectors. Organism: Homo sapiens.

NRG2 activates (+) ERBB2 ERBB3; ERBB4 ERBB4; ERBB3 ERBB3; ERBB4; ERBB4 ERBB2; ERBB3
NRG1 activates (+) ERBB2 ERBB3; ERBB4 ERBB4; ERBB3 ERBB3; ERBB4; ERBB4 ERBB2; ERBB3
ERBB3 activates (+) PIK3R5
ERBB2 ERBB3 activates (+) GRB2; SHC2
HBEGF activates (+) EGFR; EGFR EGFR; ERBB4 ERBB4; ERBB4; ERBB4 ERBB2
EREG activates (+) EGFR; EGFR EGFR; ERBB4 ERBB4; ERBB4; ERBB4 ERBB2
BTC activates (+) EGFR; EGFR EGFR; ERBB4 ERBB4; ERBB4; ERBB4 ERBB2
NRG3 activates (+) ERBB4 ERBB4; ERBB4; ERBB4 ERBB2
NRG4 activates (+) ERBB4 ERBB4; ERBB4; ERBB4 ERBB2
ERBB4 ERBB2 activates (+) GRB2; SHC2; PIK3R5
ERBB4 activates (+) STAT5A
STAT5A (any of STAT5A, STAT5B) activates (+) Lactation / Transcription regulation
ERBB4 ERBB4 activates (+) GRB2; SHC2; PIK3R5
ERBB2 ERBB2 activates (+) GRB2; SHC2
TGFA activates (+) EGFR; EGFR EGFR
AREG activates (+) EGFR; EGFR EGFR
EGF activates (+) EGFR; EGFR EGFR
EGFR EGFR activates (+) GRB2; NCK1; STAT5A; CBLC; CRK; PLCG1; SRC
CBLC (any of CBLC, CBL, CBLB) activates (+) Ubl conjugation pathway
NCK1 (any of NCK1, NCK2) activates (+) PAK4
PAK4 (any of PAK4, PAK1, PAK2, PAK3, PAK6, PAK5) activates (+) MAP2K7
MAP2K7 (any of MAP2K7, MAP2K4) activates (+) MAPK8
MAPK8 (any of MAPK8, MAPK9, MAPK10) activates (+) ELK1; JUN
JUN activates (+) Transcription regulation
ELK1 activates (+) Transcription regulation
EGFR activates (+) GRB2; STAT5A; CRK; SHC2; PLCG1; SRC
SRC activates (+) PTK2
PTK2 activates (+) Angiogenesis
PLCG1 (any of PLCG1, PLCG2) activates (+) PRKCA; CAMK2A
CAMK2A (any of CAMK2A, CAMK2B, CAMK2D, CAMK2G) activates (+) Neurogenesis
PRKCA (any of PRKCA, PRKCB, PRKCG) activates (+) Apoptosis / Biological rhythms
CRK (any of CRK, CRKL) activates (+) ABL1
ABL1 (any of ABL1, ABL2) activates (+) Apoptosis / Cell adhesion
GRB2 activates (+) GAB1
GAB1 activates (+) PIK3R5
PIK3R5 (any of PIK3R5, PIK3CA, PIK3CB, PIK3CD, PIK3CG, PIK3R1, PIK3R2, PIK3R3) activates (+) AKT3
AKT3 (any of AKT3, AKT1, AKT2) activates (+) MTOR
AKT3 (any of AKT3, AKT1, AKT2) inhibits (-) GSK3B; CDKN1A; CDKN1B; BAD
BAD activates (+) Apoptosis
CDKN1B activates (+) Cell cycle
CDKN1A activates (+) Cell cycle
GSK3B activates (+) Neurogenesis
MTOR activates (+) RPS6KB1
MTOR inhibits (-) EIF4EBP1
EIF4EBP1 activates (+) Translation regulation
RPS6KB1 (any of RPS6KB1, RPS6KB2) activates (+) Apoptosis
EGFR activates (+) SHC2
SHC2 (any of SHC2, SHC4, SHC3, SHC1) activates (+) GRB2
GRB2 activates (+) SOS1
SOS1 (any of SOS1, SOS2) activates (+) HRAS
HRAS (any of HRAS, KRAS, NRAS) activates (+) ARAF
ARAF (any of ARAF, RAF1, BRAF) activates (+) MAP2K1
MAP2K1 (any of MAP2K1, MAP2K2) activates (+) MAPK1
MAPK1 (any of MAPK1, MAPK3) activates (+) ELK1; MYC
MYC activates (+) Transcription regulation

Genes (87): ABL1, ABL2, AKT1, AKT2, AKT3, ARAF, AREG, BAD, BRAF, BTC, CAMK2A, CAMK2B, CAMK2D, CAMK2G, CBL, CBLB, CBLC, CDKN1A, CDKN1B, CRK, CRKL, EGF, EGFR, EIF4EBP1, ELK1, ERBB2, ERBB3, ERBB4, EREG, GAB1, GRB2, GSK3B, HBEGF, HRAS, JUN, KRAS, MAP2K1, MAP2K2, MAP2K4, MAP2K7, MAPK1, MAPK10, MAPK3, MAPK8, MAPK9, MTOR, MYC, NCK1, NCK2, NRAS, NRG1, NRG2, NRG3, NRG4, PAK1, PAK2, PAK3, PAK4, PAK5, PAK6, PIK3CA, PIK3CB, PIK3CD, PIK3CG, PIK3R1, PIK3R2, PIK3R3, PIK3R5, PLCG1, PLCG2, PRKCA, PRKCB, PRKCG, PTK2, RAF1, RPS6KB1, RPS6KB2, SHC1, SHC2, SHC3, SHC4, SOS1, SOS2, SRC, STAT5A, STAT5B, TGFA